Target: WDR83
Organism: Homo sapiens
Identifier: Q9BRX9
Protein name: WD repeat domain-containing protein 83

Regulation collected from pathway and interaction resources:
FOXP3 (Forkhead box protein P3) regulates transcription of WDR83 [HTRIdb; PMID 20554955]
Binding partners, no direction known: AQR [HINT, IntAct, Lit-BM-17; PMID 33961781, 22365833, 26186194]; KEAP1 [HuRI, IntAct; PMID 25416956, 31515488, 32296183]; PPIL1 [HINT, IntAct, Lit-BM-17; PMID 33961781, 22365833]

Intercellular roles and location: intracellular
SignaLink pathways: Receptor tyrosine kinase